A human signalling or metabolic network element (an asterisk marks a variant)

## Definition
(LHB+CGA) -> LHCGR* -> GNAS -> ADCY -> cAMP -> PKA

## Steps
1) (LHB+CGA) activates LHCGR*.
2) LHCGR* activates GNAS.
3) GNAS activates ADCY (ADCY1, ADCY2, ADCY3, ADCY4, ADCY5, ADCY6, ADCY7, ADCY8, ADCY9).
4) ADCY leads to cAMP (3', 5'-Cyclic AMP).
5) cAMP activates PKA (PRKACA+PRKACB+PRKACG).

## Variants
3973v1 (LHCGR*)  LHCGR mutation

## Metabolites
3',5'-Cyclic AMP (C00575)

## Genes
LHB; luteinizing hormone beta polypeptide (GeneID 3972)
CGA; glycoprotein hormones, alpha polypeptide (GeneID 1081)
LHCGR; luteinizing hormone/choriogonadotropin receptor (GeneID 3973)
GNAS; GNAS complex locus (GeneID 2778)
ADCY1; adenylate cyclase 1 (GeneID 107)
ADCY2; adenylate cyclase 2 (GeneID 108)
ADCY3; adenylate cyclase 3 (GeneID 109)
ADCY4; adenylate cyclase 4 (GeneID 196883)
ADCY5; adenylate cyclase 5 (GeneID 111)
ADCY6; adenylate cyclase 6 (GeneID 112)
ADCY7; adenylate cyclase 7 (GeneID 113)
ADCY8; adenylate cyclase 8 (GeneID 114)
ADCY9; adenylate cyclase 9 (GeneID 115)
PRKACA; protein kinase cAMP-activated catalytic subunit alpha (GeneID 5566)
PRKACB; protein kinase cAMP-activated catalytic subunit beta (GeneID 5567)
PRKACG; protein kinase cAMP-activated catalytic subunit gamma (GeneID 5568)

This network is Mutation-activated LHCGR to LHCGR-GNAS-PKA signaling pathway.
KEGG network element N00886, Homo sapiens
Type: Variant

## Network maps
KISS1-GnRH-LH/FSH-E2 signaling (nt06323)

## Diseases
Familial male-limited precocious puberty (H02019)
Precocious puberty (H00937)

## References
Qiao J and Han B. Diseases caused by mutations in luteinizing hormone/chorionic gonadotropin receptor. Prog Mol Biol Transl Sci 161:69-89 (2019) doi:10.1016/bs.pmbts.2018.09.007
Narayan P. Genetic Models for the Study of Luteinizing Hormone Receptor Function. Front Endocrinol (Lausanne) 6:152 (2015) doi:10.3389/fendo.2015.00152
Ulloa-Aguirre A et al. Constitutive activity in gonadotropin receptors. Adv Pharmacol 70:37-80 (2014) doi:10.1016/B978-0-12-417197-8.00002-X
